Ligand: IGHG1
Organism: Homo sapiens
Protein name: Immunoglobulin heavy constant gamma 1

Receptors in cell-cell communication lists:
FCGR3A (Low affinity immunoglobulin gamma Fc region receptor III-A): listed by ConnectomeDB2025; PMID 24701371
FCGR3B (Low affinity immunoglobulin gamma Fc region receptor III-B): listed by ConnectomeDB2025; PMID 10917521, 19018092